capped, methylated pre-mRNP:CBC complex (capped, methylated pre-mRNP:CBC complex [nucleoplasm])
Signalling relations curated in SPIKE. Organism: Homo sapiens.
Generated from Reactome capped__methylated_pre_mRNP_CBC_complex__nucleoplasm_1

Complex with members: RBMX, HNRNPD, HNRNPA2B1, HNRNPA0, PCBP2, HNRNPF, HNRNPU, HNRNPC, PTBP1, capped pre-mRNA:CBC:RNA Pol II (phosphorylated) co, HNRNPH1, HNRNPA1, HNRNPK, HNRNPA3, HNRNPM, HNRNPH2, HNRNPR, PCBP1, HNRNPL
Member of: Spliceosomal E Complex (complex)